Organism: Homo sapiens
Category: Metabolic

Proteins:
Cytochrome P450 3A4 (CYP3A4, P08684)

Compounds and other labels in the diagram:
Liver

Summary:
Metabolites of Iocetamic acid are predicted with biotransformer.

References:
PMID 35536252, PMID 11181494, PMID 3460094, PMID 3267210

Pathway: Iocetamic acid Predicted Metabolism Pathway (SMP0174586)